Pathway figure: Immunopathology of Acute Kidney Injury in Severe Malaria
Paper: Immunopathology of Acute Kidney Injury in Severe Malaria. Orestis Katsoulis, et al. Front Immunol. 2021;12:651739. PMC8102819, F2
Possible Homo sapiens genes, matched automatically to the figure's text: TNF, IL13, VCAM1, ICAM1

Caption: Proposed interactions between inflammation, hemolysis and hypovolemia in malaria-induced kidney injury. Malaria PAMPs and DAMPs released during the lysis of Plasmodium-infected RBCs (pRBCs) stimulate the immune and inflammatory responses, leading to the secretion of proinflammatory cytokines, which subsequently induce the activation of the endothelium and the propagation of the inflammatory process. Activated endothelial cells contribute to the secretion of proinflammatory cytokines, and express surface receptors that facilitate the infiltration of leukocytes into kidney tissue. Cell-free heme acts a source of oxidative stress for the vascular endothelium and the tubular epithelial cells of the kidney, while also inducing the formation of NETs. The activation of the angiotensin (Ang) II/AT1 receptor pathway due to malaria-induced hypovolemia also contributes to the amplification of the host inflammatory response, by further inducing the secretion of proinflammatory cytokines by endothelial cells. DAMP, Damage-associated molecular pattern ICAM-1, Intercellular adhesion molecule 1, IL-1β, Interleukin-1β; IL-6, Interleukin-6; NET, Neutrophil extracellular trap; PAMP, Pathogen-associated molecular pattern; SM, Severe malaria, TNF, Tumor necrosis factor; VCAM-1, Vascular cell adhesion molecule 1.
